N-acetylglutamic acid
Sus scrofa, Comparative Toxicogenomics Database, MeSH C016195

Effects on cell and tissue processes:
- [deoxynivalenol affects regulation of cellular metabolic process] which results in increased abundance of N-acetylglutamic acid, in Intestinal Mucosa, Cell Line (PMID 35307453)
